RPL17P36 (Homo sapiens): relations recorded in Comparative Toxicogenomics Database

RPL17P36 is affected by chloropicrin [PMID 26352163].